Reaction: L-threonine (MNXM142) [side 1] + L-serine (MNXM737787) [side 2] = L-threonine (MNXM142) [side 2] + L-serine (MNXM737787) [side 1]
Mass and charge balanced. Transport between compartments.

The same reaction in each source database:
- BiGG: L-Serine [cytosol] + L-Threonine [extracellular] = L-Threonine [cytosol] + L-Serine [extracellular]
- VMH: L-serine [extracellular] + L-threonine [cytosol] => L-serine [cytosol] + L-threonine [extracellular]

Names: Amino Acid-Polyamine-Organocation (APC)
EC numbers: 2.A.3.8.1
Source identifiers: BiGG r1594, VMH r1594
MetaNetX MNXR105548
